A mathematical model

Component PU_membrane
  I_iCa = alpha_scale * (I_Ca + I_NSCC_Ca + I_PM)
  I_iNa = alpha_scale * (I_NSCC_Na + I_Na + I_NaP)
  I_ion_PU = I_iCa + I_iNa
Component I_Ca
  values: gCa_ = 0.074 picosiemens, kCa = 0.013 per millivolt, kVCa = -0.2 per millivolt, VhCa = -85 millivolt
  I_Ca = gCa * (Vm - ECa_PU)
  gCa = gCa_ * exp(kCa * Vm) / (1 + exp(kVCa * (Vm - VhCa)))
  ECa_PU = R * T / (2 * F) * ln(CO / CS1)
Component I_NSCC_Ca
  values: gNSCC_Ca_ = 0.1 picosiemens
  gNSCC_Ca = gNSCC_Ca_ * KNSCC^hNSCC / (KNSCC^hNSCC + CS1^hNSCC)
  I_NSCC_Ca = gNSCC_Ca * (Vm - ENSCC)
Component I_NSCC_Na
  values: gNSCC_Na_ = 160 picosiemens
  gNSCC_Na = gNSCC_Na_ * KNSCC^hNSCC / (KNSCC^hNSCC + CS1^hNSCC)
  I_NSCC_Na = gNSCC_Na * (Vm - ENSCC)
Component I_PM
  values: gPM = 675 femtoampere, KPM = 1 micromolar
  I_PM = gPM * CS1^2 / (KPM^2 + CS1^2)
Component I_Na
  values: gNa = 13.5 picosiemens
  I_Na = gNa * (Vm - ENa_PU)
  ENa_PU = R * T / F * ln(NO / NS1)
Component I_NaP
  values: gNaP = 187.5 picosiemens, KNaP = 10000 micromolar, hNaP = 4, ENaP = 10 millivolt
  I_NaP = gNaP * NS1^hNaP / (KNaP^hNaP + NS1^hNaP) * (ENaP - Vm)
Component JSERCA
  values: VSERCA = 100000 first order rate constant, A2 = 0.0006, A4 = 3.57 per micromolar, A5 = 2.7e-05 per micromolar, A6 = 2.31e-05 per micromolar2
  JSERCA = VSERCA * (CS1 - A2 * CER) / (1 + A4 * CS1 + A5 * CER + A6 * CS1 * CER)
Component JMCU
  values: VMCU = 800 flux, KMCU = 10 micromolar, KINH = 10 micromolar, hINH = 4
  JMCU = VMCU * CS2^2 / (KMCU^2 + CS2^2) * epsilon_INH
  epsilon_INH = KINH^hINH / (KINH^hINH + CMT^hINH)
Component JNCX
  values: VNCX = 3 flux, KNCX = 0.3 micromolar
  JNCX = VNCX * CMT / (CMT + KNCX)
Component JIPR
  values: kIPR = 2000 first order rate constant, k_1 = 6.4 flux, k1 = 0 first order rate constant, k2 = 4 first order rate constant, r2 = 250 first order rate constant, r_2 = 0 flux, r4 = 750 first order rate constant, R1 = 36 micromolar, R3 = 300 micromolar, H = 0.2, g_beta = 1500 first order rate constant, h_beta = 4, g_alpha = 0.85 first order rate constant, K_beta = 0.35 micromolar, zeta = 0.3, K_phi3_act = 0.1 micromolar, K_phi3_inh = 0.5 micromolar, h_phi3_act = 3, h_phi3_inh = 3, g_phi3 = 4.5 first order rate constant
  d(H)/dtime = phi3 * (1 - H) - P * phi1 * phi2 / (P * phi1 + phi_1) * H
  JIPR = kIPR * (P * phi1 * H / (P * phi1 + phi_1))^4 * (CER - CS2)
  phi1 = (k1 * R1 + r2 * CS2) / (R1 + CS2)
  phi_1 = (k_1 + r_2) * R3 / (R3 + CS2)
  phi2 = (k2 * R3 + r4 * CS2) / (R3 + CS2)
  phi3 = g_phi3 * zeta / ((1 + (K_phi3_act / CS2)^h_phi3_act) * (1 + (CS2 / K_phi3_inh)^h_phi3_inh))
  alpha_zeta = g_alpha
  beta_zeta = g_beta / (1 + (K_beta / CS2)^h_beta)
  d(zeta)/dtime = alpha_zeta * (1 - zeta) - beta_zeta * zeta
Component CS1
  values: CS1 = 0.12 micromolar
  d(CS1)/dtime = JS1S2 + lambda_MT_S1 * JNCX - (delta_SPU / (alpha_scale * 2) * I_iCa + lambda_ER_S1 * JSERCA)
  lambda_MT_S1 = gamma_MT / gamma_S1
  lambda_ER_S1 = gamma_ER / gamma_S1
Component CS2
  values: CS2 = 0.023 micromolar
  d(CS2)/dtime = JS2Cy + lambda_ER_S2 * JIPR - (lambda_S1_S2 * JS1S2 + lambda_MT_S2 * JMCU)
  lambda_MT_S2 = gamma_MT / gamma_S2
  lambda_ER_S2 = gamma_ER / gamma_S2
  lambda_S1_S2 = gamma_S1 / gamma_S2
Component CER
  values: CER = 200 micromolar
  d(CER)/dtime = JSERCA - JIPR
Component CMT
  values: CMT = 0.2 micromolar, Km = 0.01 micromolar, Bm = 100 micromolar
  d(CMT)/dtime = fm * (JMCU - JNCX)
  fm = 1 / (1 + Km * Bm / (Km + CMT)^2)
Component NS1
  values: NS1 = 10100 micromolar
  d(NS1)/dtime = (-delta_SPU / (1 * alpha_scale)) * I_iNa
Component model_parameters
  values: R = 0.008314 attojoule per zeptomole kelvin, F = 0.09649 femtocoulomb per zeptomole, T = 310.16 kelvin, NO = 140000 micromolar, CO = 1800 micromolar, KO = 5400 micromolar, Ki = 145000 micromolar, P = 1 micromolar, delta_SPU = 18.5 micromolar per coulomb, gamma_S1 = 100, gamma_S2 = 1, gamma_MT = 200, gamma_ER = 20, KNSCC = 0.12 micromolar, ENSCC = 0 millivolt, hNSCC = 3, n_PU_base = 50
  alpha_scale = n_PU_base / n_PU

This is A Biophysically-Based Mathematical Representation of Interstitial Cells of Cajal Pacemaker Potentials produced from a Unitary Potential Basis (CellML model).



This CellML model describes the pacemaker unit of the Faville et al. 2008 model. This model is imported by the bulk cytoplasm model from the same publication 10 times. This CellML model is known to run PCEnv to replicate the published results. Because the model is in a CellML 1.1 format (as opposed to CellML 1.0) COR is unable to run the model.
ValidateCellML confirms this model as valid CellML. Unit checking was carried out where possible and to our knowledge they are consistent.
Phasic gastrointestinal (GI) muscle is able to autonomously generate rhythmic contractions independent of the enteric nervous system. The electrical activity that generates these rhythmic contractions are called slow waves, or pacemaker potentials (PP), and they are produced by a specialised group of pacemaker cells called Interstitial Cells of Cajal (ICC). They pass via gap junctions from the ICC to smooth muscle cells (SMC), activating L-type Ca2+ channels, Ca2+ influx and the contraction of the SMC. Full slow waves result from the summation of a large number of localised cellular membrane fluctuations, and are know as unitary potentials (UPs). These are generated at intracellular sites called pacemaker units, and are known to play an essential role in driving the coordinated contraction of GI muscles.
In the study described here, Richard Faville et al. have developed a mathematical model of the ICC pacemaker potential. The model can be divided into two distinct components: the bulk cytoplasm and the pacemaker units. The later have been described previously (Faville et al., 2008, and the CellML description of this model can be found here). The pacemaker unit model quantitatively describes the transmembrane ion flows and intracellular Ca2+ dynamics from a single ICC pacemaker unit, and a schematic diagram of this model can be seen in the figure immediately below.
The bulk cytoplasmic model describes the ionic conductances that have been identified as being essential for the for coordinated ICC activity, but were absent in the pacemaker unit description, namely 2 calcium currents; I_CaT and I_Ca(Ext); several potassium currents; I_K(v1.1), I_K(ERG), I_K(Ca), and I_K(B); and finally, a non-specific inward leakage current (I_L). In addition, the bulk cytoplasmic model also describes intracellular calcium fluxes, and defines state variable derivatives such as the cytosolic calcium concentration (C_Cy), and the membrane potential (Vm).
The combined model is described here in CellML 1.1. The pacemaker unit is defined and is imported into the bulk cytoplasm 7 times (note that the number of pacemaker units that could be used within the modelling framework is completely arbitrary, however 7 appears to be the minimum number required to adequately describe the pacemaker potential depolarisation). In order to embed the pacemaker model within the bulk cytoplasm modelling framework the original pacemaker model had to be modified slightly. This is because the it was only representative of pacemaker activity near the resting membrane potential of -70mV. In its modified form and embedded within the bulk cytoplasm it is now capable of simulating pacemaker activity under conditions of membrane depolarisation (Vm > -60mV). A full schematic diagram of the combined model is illustrated in the figure below.